Protein complexes predicted from mass spectrometry experiments, hu.MAP 3.0, confidence level 3 of 6 (1 is the highest)
Organism: Homo sapiens

Complex 08561.1: STC2, KLK1
Complex 08562.1: HARS2, MRPS27, AURKAIP1, MRPS17, MRPS2, MRPS18B
Complex 08563.1: PCM1, CEP68, MIB1, LRRCC1
Complex 08564.1: CYYR1, MAGI1
Complex 08565.1: PPTC7, RTN4IP1
Complex 08566.1: NCBP2, ZC3H18, SRRT
Complex 08567.1: SPOP, ARMCX6, MYD88
Complex 08568.1: PYCR1, OXA1L, TIMM50, GCDH, UNC45A, AASS, AFG3L2
Complex 08569.1: NDC1, SENP2
Complex 08570.1: EIF2B5, EXOG
Complex 08571.1: LAMB3, PCSK9, OMA1, TOR3A
Complex 08572.1: TCERG1, METAP1, ZNG1F, ZNG1A
Complex 08573.1: MTSS1, MTSS2, AMMECR1
Complex 08574.1: TUBAL3, TCP11L2, TUBA1C
Complex 08575.1: ANGPT2, TIMP3, HECTD3, LRRC17, GREM2
Complex 08576.1: ZSCAN9, LRRC14, SCAND3, ZNF232, ZKSCAN5, ZSCAN21
Complex 08577.1: PCDHGA9, PCDHGA8, PCDHGA5, PCDHGA4, PCDHGA3
Complex 08578.1: SLC29A2, CNPY4, RXFP1
Complex 08579.1: PTPRF, SLC8A1, FKBP1B, ACVR1, KCNK18, LRRIQ1, TMEM204
Complex 08580.1: ACADVL, DHRS4
Complex 08581.1: OTUD4, ZGPAT
Complex 08582.1: CIAO1, CAPN12, CPLX3
Complex 08583.1: RHOB, RIPOR1, NGEF
Complex 08584.1: NKAP, MYEF2
Complex 08585.1: ZCCHC12, PNMA8A, PNMA1, MOAP1
Complex 08586.1: GNB3, GNGT1
Complex 08587.1: BEND7, ZNF296, MBD3L1, BCL11A
Complex 08588.1: LETM1, CYB5R3, RECQL, PIN1, CTNNBL1, RBM12
Complex 08589.1: NFIB, NFIC
Complex 08590.1: GRXCR1, FBXO25
Complex 08591.1: RGS12, RGS14, GNG7, GNAI2, GNAI3, GNAO1, GNAT2, GNAQ, GNG4, GNG11, GNB1, SMPDL3B, GNB4, RIC8A, GNG12
Complex 08592.1: TSPYL1, ASH1L
Complex 08593.1: RAB11FIP3, RAB11FIP4, TNIP2
Complex 08594.1: POFUT3, TMED6, LRP12
Complex 08595.1: ALOX12B, CSTA, ARG1, JUP, DSP, TGM1, AZGP1, CASP14, HAL, DSG1, DSC1, ASAH1, PKP1, CDSN, ECM1, FLG2, KPRP, SBSN, NCCRP1, HRNR, SERPINA12, SDR9C7, SERPINB12, GSDMA, S100A14
Complex 08596.1: HSP90AA1, HSP90AB1, EDRF1, CDC37L1, UNC45B
Complex 08597.1: SLX4, ERCC4
Complex 08598.1: OXSR1, RELL1, RELL2, RELT, STK39
Complex 08599.1: TSPAN15, IFITM3, FAM241A, RETREG2, LPAR1, FAM241B, UNC93B1
Complex 08600.1: TNFAIP1, FLNC, MTURN, KCTD13
